Pathway: Amino-acid degradation
Organism: Escherichia fergusonii (strain ATCC 35469 / DSM 13698 / CCUG 18766 / IAM 14443 / JCM 21226 / LMG 7866 / NBRC 102419 / NCTC 12128 / CDC 0568-73)

Class: Amino-acid degradation

Member: Glutarate 2-hydroxylase, gene glaH (EFER_0413), UniProt B7LT11, EC 1.14.11.64
  glutarate + 2-oxoglutarate + O2 => (S)-2-hydroxyglutarate + succinate + CO2 [RHEA:13821]
  Cofactors: Fe(2+)
  Function: Acts as an alpha-ketoglutarate-dependent dioxygenase catalyzing hydroxylation of glutarate (GA) to L-2-hydroxyglutarate (L2HG). Functions in a L-lysine degradation pathway that proceeds via cadaverine, glutarate and L-2-hydroxyglutarate.
  Evidence for the pathway: by sequence model
Member: Gamma-aminobutyraldehyde dehydrogenase, gene patD (EFER_1518), UniProt B7LR95, EC 1.2.1.19, 1.2.1.-
  4-aminobutanal + NAD(+) + H2O => 4-aminobutanoate + NADH + 2 H(+) [RHEA:19105]
  5-aminopentanal + NAD(+) + H2O => 5-aminopentanoate + NADH + 2 H(+) [RHEA:61632]
  Function: Catalyzes the oxidation 4-aminobutanal (gamma-aminobutyraldehyde) to 4-aminobutanoate (gamma-aminobutyrate or GABA). This is the second step in one of two pathways for putrescine degradation, where putrescine is converted into 4-aminobutanoate via 4-aminobutanal. Also functions as a 5-aminopentanal dehydrogenase in a a L-lysine degradation pathway to succinate that proceeds via cadaverine, glutarate and L-2-hydroxyglutarate.
  Evidence for the pathway: by sequence model
